Possible Homo sapiens genes, matched automatically to the figure's text: HMGB1, CASP3

Caption: A) BRAFi + MEKi treatment blocks ERK1/2 signaling, inhibiting growth and survival of BRAF V600E melanoma cells. B) ERK1/2 pathway blockade results in activation of caspase-3. C) leading to the cleavage of GSDME. The N-terminal cleaved region translocates to the plasma membrane leading to pore formation. D) After BRAFi + MEKi-induced GSDME pore formation, HMGB1 and other DAMPs are released from the cell. E-G) Extracellular DAMPs lead to the activation of dendritic cells, which induce T cell proliferation and contribute to anti-tumor effects during BRAFi + MEKi treatment.
Paper: Mutant BRAF and MEK inhibitors regulate the tumor immune microenvironment via pyroptosis. Dan A. Erkes, et al. Cancer Discov. ;10(2):254-269. PMC7007378, F7
Pathway figure: Mutant BRAF and MEK inhibitors regulate the tumor immune microenvironment via pyroptosis
